Rbm39: innate immunity interactions
Curated in InnateDB. Organism: Mus musculus.

- Eed interacts with Rbm39 (physical association). coimmunoprecipitation, stem cell, embryo, PMID 24457600; affinity chromatography technology, PMID 24457600